AP3D1: innate immunity interactions
Curated in InnateDB. Organism: Homo sapiens.

GRK5 physically associates with AP3D1 (physical association). pull down, epithelial cell, breast adenocarcinoma cell line, PMID 22952844